# MLL-AF4
Type: fusion protein
Organism: Homo sapiens
Identifier: SIGNOR-FP4

Targets:
1. MLL-AF4 (fusion protein) up-regulates Proliferation (phenotype) (indirect). PMID 21389315
2. MLL-AF4 (fusion protein) down-regulates Apoptosis (phenotype) (indirect). PMID 21389315
3. MLL-AF4 (fusion protein) down-regulates Cell_death (phenotype) (indirect). PMID 21389315
4. MLL-AF4 (fusion protein) up-regulates the activity of AEP complex (complex) by binding. PMID 19956800
5. MLL-AF4 (fusion protein) up-regulates the activity of DOT1L by binding. PMID 27856324, PMID 18977325
6. MLL-AF4 (fusion protein) down-regulates the quantity of MLLT3 by relocalization. PMID 14603337
7. MLL-AF4 (fusion protein) represses the expression of CBFB by transcriptional regulation (indirect). PMID 24449215
8. MLL-AF4 (fusion protein) represses the expression of Core Binding Factor complex (complex) by transcriptional regulation (indirect). PMID 24449215
9. MLL-AF4 (fusion protein) represses the expression of RUNX1 by transcriptional regulation (indirect). PMID 24449215
10. MLL-AF4 (fusion protein) represses the expression of miR-495 (microRNA) by transcriptional regulation (indirect). PMID 21730352